SynGO synapse annotation of Hspa8
GO-CAM causal activity model. Organism: Mus musculus.
Rationale: In figure 1 the authors perform immunofluorescence analysis of ribbon synapses in the mouse retina. Hsc70 (figure 1E) localizes to the inner and outer plexiform layers, characteristic of a presynaptic protein. Experimental description: From legend to figure 1, "Distribution of endocytotic proteins in a 3 h light adapted mouse retina.."
Gene products: Hspa8

Annotated activities:
1. activity of Hspa8 [PMID 24616664]
   occurs in: presynapse (part of photoreceptor ribbon synapse) [PMID 24616664]